Transaldolase (gene TAL, UniProt K0BE10, HMDBP12842)

Organism: Escherichia coli O104:H4 str. 2009EL-2071
EC: 2.2.1.2
Specific function: Transaldolase is important for the balance of metabolites in the pentose-phosphate pathway.
Domains: Transaldolase (PF00923)

Reactions
reaction R01827 (experimental data)

Associated metabolites
D-Erythrose

Pathways
Biosynthesis of amino acids (map01230); Biosynthesis of secondary metabolites (map01110); Carbon metabolism (map01200); Microbial metabolism in diverse environments (map01120); Pentose phosphate pathway (map00030)

Gene Ontology
Biological process: pentose-phosphate shunt; carbohydrate metabolic process
Cellular component: cytoplasm
Molecular function: sedoheptulose-7-phosphate:D-glyceraldehyde-3-phosphate glyceronetransferase activity

References
PMID 23133618, PMID 18687684